Reaction: CMP-2-trimethylaminoethylphosphonate (MNXM1103500) + diphosphate (MNXM11) = CTP (MNXM1103718) + 2 H(+) (MNXM1) + [2-(trimethylamino)ethyl]phosphonate (MNXM6076)
Mass and charge balanced.
Compounds:
- CMP-2-trimethylaminoethylphosphonate (MNXM1103500; chebi:3281), C14H27N4O10P2, charge 1, SMILES C[N+](C)(C)CCP(=O)(O)OP(=O)(O)OC[C@H]1O[C@@H](N2C=CC(N)=NC2=O)[C@H](O)[C@@H]1O
- diphosphate (MNXM11; chebi:33019), HO7P2, charge -3, SMILES [H]OP(=O)([O-])OP(=O)([O-])[O-]
- CTP (MNXM1103718; chebi:37563), C9H12N3O14P3, charge -4, SMILES NC1=NC(=O)N([C@@H]2O[C@H](COP(=O)([O-])OP(=O)([O-])OP(=O)([O-])[O-])[C@@H](O)[C@H]2O)C=C1
- H(+) (MNXM1; mnx:PROTON), H, charge 1, SMILES [H+]
- [2-(trimethylamino)ethyl]phosphonate (MNXM6076; chebi:149625), C5H14NO3P, charge 0, SMILES C[N+](C)(C)CCP(=O)([O-])O

The same reaction in each source database:
- BiGG: Diphosphate + CMP-N-trimethyl-2-aminoethylphosphonate = CTP C9H12N3O14P3 + H+ + N-Trimethyl-2-aminoethylphosphonate
- KEGG: CTP + N-Trimethyl-2-aminoethylphosphonate <=> Diphosphate + CMP-N-trimethyl-2-aminoethylphosphonate
- ModelSEED: CTP + 2-Trimethylaminoethylphosphonate = PPi + H+ + CMP-2-trimethylaminoethylphosphonate
- VMH: h + CTP + N-Trimethyl-2-aminoethylphosphonate => Diphosphate + CMP-N-trimethyl-2-aminoethylphosphonate

Names: Choline-phosphate cytidylyltransferase; CTP:choline-phosphate cytidylyltransferase; R02590; choline-phosphate cytidylyltransferase
EC numbers: 2.7.7.15 (choline-phosphate cytidylyltransferase)
Source identifiers: BiGG CPCTDTX, KEGG R02590, ModelSEED rxn01885, VMH CPCTDTX
MetaNetX MNXR190828
